Receptor: FCRL4
Organism: Homo sapiens
Protein name: Fc receptor-like protein 4

Ligands in cell-cell communication lists:
TFF1 (Trefoil factor 1): listed by CellPhoneDB (via LIANA), CellTalkDB, ConnectomeDB2025, LIANA consensus, NicheNet v2; PMID 32103204, 21982860
PTPN11 (Tyrosine-protein phosphatase non-receptor type 11): listed by CellTalkDB, LIANA consensus; PMID 21908428
PTPN6 (Tyrosine-protein phosphatase non-receptor type 6): listed by CellTalkDB, LIANA consensus; PMID 21908428
JAML (Junctional adhesion molecule-like): listed by NicheNet v2
SHP1: listed by LRdb; PMID 21908428
SHP2: listed by LRdb; PMID 21908428
TFF2 (Trefoil factor 2): listed by ConnectomeDB2025; PMID 21982860